Organism: Homo sapiens
Source: miRTarBase
Content: experimentally tested microRNA to target interactions; genes are those of the organism named

Repressed targets with strong evidence (1):
- PRDX6 (peroxiredoxin 6): qRT-PCR, Western blot; PMID 17980029

Weak evidence from HITS-CLIP, PMID 19536157 (6):
- ENTHD1 (ENTH domain containing 1)
- IFNGR2 (interferon gamma receptor 2)
- PET117 (PET117 cytochrome c oxidase chaperone)
- PHKG2 (phosphorylase kinase catalytic subunit gamma 2)
- PLEKHG4 (pleckstrin homology and RhoGEF domain containing G4)
- PTGS1 (prostaglandin-endoperoxide synthase 1)

Weak evidence from HITS-CLIP, PMID 23313552 (2):
EMC8 SLC39A1

Weak evidence from HITS-CLIP, PMID 23824327 (11):
ASGR2, CXCL10, DERL2, ETS1, FAIM2, FOXF2, HSPE1-MOB4, KNTC1, MAPKAPK2, MOB4, NAA50

Weak evidence from HITS-CLIP, PMID 24906430 (2):
- HRK (harakiri, BCL2 interacting protein)
- PPP2R1B (protein phosphatase 2 scaffold subunit Abeta)

Weak evidence from HITS-CLIP, PMID 27418678 (1):
- CACNA1A (calcium voltage-gated channel subunit alpha1 A)

Weak evidence from PAR-CLIP, PMID 20371350 (3):
MSH6, PTP4A1, GINM1

Weak evidence from PAR-CLIP, PMID 22012620 (2):
- POLD3 (DNA polymerase delta 3, accessory subunit)
- POU2F1 (POU class 2 homeobox 1)

Weak evidence from PAR-CLIP, PMID 22100165 (3):
- THYN1 (thymocyte nuclear protein 1)
- SOX5 (SRY-box transcription factor 5)
- ATP5F1C (ATP synthase F1 subunit gamma)

Weak evidence from PAR-CLIP, PMID 22291592 (1):
- CYP1A1 (cytochrome P450 family 1 subfamily A member 1)

Weak evidence from PAR-CLIP, PMID 23446348 (5):
TEP1, PDPK1, MAP7D1, ZNF417, CD164

Weak evidence from PAR-CLIP, PMID 23592263 (2):
- FEM1A (fem-1 homolog A)
- NR6A1 (nuclear receptor subfamily 6 group A member 1)

Weak evidence from PAR-CLIP, PMID 26701625 (2):
- PEA15 (proliferation and apoptosis adaptor protein 15)
- MBD3 (methyl-CpG binding domain protein 3)

microRNA: hsa-miR-632
